Text mining of the figure suggests these Caenorhabditis elegans genes: cdk-4, mir-35, cyd-1, cki-1, gld-1, lin-23, cye-1, cul-1

Caption: Hypothetical model of mir-35 family function during cell cycle. (A) In the intestinal cells, the mir-35 family suppresses Rb/E2F and SCF pathways to promote the entry of S-phase. lin-23 may be the direct target of mir-35 in the SCF pathway, while in the Rb/E2F pathway, the direct target is unknown. (B) In the distal gonad, the mir-35 family targets gld-1 to repress the germ line mitosis.
Paper: mir-35 is involved in intestine cell G1/S transition and germ cell proliferation in C. elegans. Min Liu, et al. Cell Res. 2011 Nov;21(11):1605-1618. PMC3364723, Figure 6
Pathway figure: Mir-35 family function during cell cycle
